MNXR164232: reaction in the MetaNetX namespace

Reaction: a reduced two electron carrier (MNXM36) + O2 (MNXM735438) + 8-hydroxy-trans-neoxanthin (MNXM818751) = 8,8-dihydroxy-trans-neoxanthin (MNXM818752) + Acceptor (MNXM8975) + H2O (WATER)
Not balanced or not checked.
Compounds:
- a reduced two electron carrier (MNXM36; metacycM:Donor-H2), H4*, charge 0, SMILES [H][*]([H])([H])[H]
- O2 (MNXM735438; chebi:15379), O2, charge 0, SMILES O=O
- 8-hydroxy-trans-neoxanthin (MNXM818751; metacycM:CPD-20696), C40H58O5, charge 0, SMILES C/C(C=C=C1C(C)(C)C[C@H](O)C[C@@]1(C)O)=C\C=C\C(C)=C\C=C\C=C(C)\C=C\C=C(/C)C(O)C[C@@]12O[C@]1(C)C[C@@H](O)CC2(C)C
- 8,8-dihydroxy-trans-neoxanthin (MNXM818752; metacycM:CPD-20697), C40H58O6, charge 0, SMILES C/C(C=C=C1C(C)(C)C[C@H](O)C[C@@]1(C)O)=C\C=C\C(C)=C\C=C\C=C(C)\C=C\C=C(/C)C(O)(O)C[C@@]12O[C@]1(C)C[C@@H](O)CC2(C)C
- Acceptor (MNXM8975; keggC:C00028)
- H2O (WATER; mnx:WATER), H2O, charge 0, SMILES [H]O[H]

The same reaction in each source database:
- MetaCyc RXN-19205: 8-hydroxy-trans-neoxanthin + dioxygen + a reduced two electron carrier => 8,8-dihydroxy-trans-neoxanthin + H2O + an oxidized electron carrier
- ModelSEED rxn46160: O2 + Donor-H2 + 8-hydroxy-trans-neoxanthin = H2O + Acceptor + 8,8-dihydroxy-trans-neoxanthin
